Pathway: biotin biosynthesis
Organism: Psychromonas ingrahamii (strain DSM 17664 / CCUG 51855 / 37)

Class: Cofactor biosynthesis

Sub-pathway: biotin from 7,8-diaminononanoate
Step 2 of 2: Biotin synthase, gene bioB (Ping_1924), UniProt A1SW31, EC 2.8.1.6
  (4R,5S)-dethiobiotin + (sulfur carrier)-SH + 2 reduced [2Fe-2S]-[ferredoxin] + 2 S-adenosyl-L-methionine = (sulfur carrier)-H + biotin + 2 5'-deoxyadenosine + 2 L-methionine + 2 oxidized [2Fe-2S]-[ferredoxin] [RHEA:22060]
  Cofactors: [4Fe-4S] cluster, [2Fe-2S] cluster
  Evidence for the pathway: by sequence model
